Organism: Pseudomonas entomophila (strain DSM 28517 / CCUG 61470 / CECT 7985 / L48)

Member: S-adenosylmethionine:tRNA ribosyltransferase-isomerase, gene queA (PSEEN0999), UniProt Q1IEK2, EC 2.4.99.17
  7-aminomethyl-7-carbaguanosine(34) in tRNA + S-adenosyl-L-methionine = epoxyqueuosine(34) in tRNA + adenine + L-methionine + 2 H(+) [RHEA:32155]
  Location: Cytoplasm
  Function: Transfers and isomerizes the ribose moiety from AdoMet to the 7-aminomethyl group of 7-deazaguanine (preQ1-tRNA) to give epoxyqueuosine (oQ-tRNA).
  Evidence for the pathway: by sequence model
Member: NADPH-dependent 7-cyano-7-deazaguanine reductase, gene queF (PSEEN3702), UniProt Q1I7F9, EC 1.7.1.13
  7-aminomethyl-7-carbaguanine + 2 NADP(+) = 7-cyano-7-carbaguanine + 2 NADPH + 3 H(+) [RHEA:13409]
  Location: Cytoplasm
  Evidence for the pathway: by sequence model

Pathway: tRNA-queuosine biosynthesis (trna modification) in Pseudomonas entomophila (strain DSM 28517 / CCUG 61470 / CECT 7985 / L48).
